Organism: Homo sapiens
Source: TRRUST v2
Content: regulatory links found by sentence-based text mining and checked by hand

Activated targets (1):
- ATF1 (activating transcription factor 1): PMID 17565989

Repressed targets (1):
- MUC1 (mucin 1, cell surface associated): PMID 17717071

Targets, direction not stated (2):
- ESR1 (estrogen receptor 1): PMID 22174013
- STAT3 (signal transducer and activator of transcription 3): PMID 16098628

Transcription factor: PIAS3 (protein inhibitor of activated STAT 3)
